Reaction: H2O + Ribose 5-phosphate <-> Phosphate + Ribose (SABIO-RK)

Bacillus subtilis: 5-amino-6-(5-phospho-D-ribitylamino)uracil phosphatase (EC 3.1.3.104), ycsE (P42962). Source: Catalysis of an Essential Step in Vitamin B2 Biosynthesis by a Consortium of Broad Spectrum Hydrolases (PMID 26316208).
  Ribose 5-phosphate + H2O => Phosphate + Ribose; activated by Mg2+
Escherichia coli: acid phosphatase (EC 3.1.3.2).
  Ribose 5-phosphate + H2O => Ribose + Phosphate; rate law Michaelis-Menten; recombinant; pH 6, 37 °C; Km(Ribose 5-phosphate) 0.00098 M, kcat 4.9 s^-1, kcat/Km(Ribose 5-phosphate) 5000 M^-1 s^-1, concentration(unknown compound) 1.42e-08 M
Homo sapiens: N-acylneuraminate-9-phosphatase (EC 3.1.3.29), NANP (Q8TBE9). Source: Identification of the sequence encoding N-acetylneuraminate-9-phosphate phosphatase (PMID 16237198).
  H2O + Ribose 5-phosphate => Phosphate + Ribose
  values for wildtype polyHis tagged, pH 7.4, 37.0 °C: kcat/Km(Ribose 5-phosphate) 21 M^-1 s^-1
Lupinus luteus: acid phosphatase (EC 3.1.3.2). Source: Purification and characterization of acid phosphatase from yellow lupin (Lupinus luteus) seeds (PMID 9300805).
  Ribose 5-phosphate + H2O => Phosphate + Ribose; tissue seed; rate law Michaelis-Menten; recombinant; pH 5.4, 30 °C; Km(Ribose 5-phosphate) 0.00131 ± 0.00021 M, Vmax/Km(Ribose 5-phosphate) 11.12 katal M^-1 g^-1, Vmax 0.01457 ± 0.0008333 katal g^-1
Mus musculus: Phosphoric monoester hydrolases (EC 3.1.3), Mdp1 (Q9D967). Source: MDP-1: A novel eukaryotic magnesium-dependent phosphatase (PMID 10889041).
  H2O + Ribose 5-phosphate => Phosphate + Ribose; cofactor Mg2+; rate law Michaelis-Menten; recombinant; pH 5.5, 37 °C; concentration(Mg2+) 0.008 M, Km(Ribose 5-phosphate) 0.0095 M, Vmax 26 s^-1